Reaction: hydroquinone O-beta-D-glucopyranoside (MNXM1371473) + Protein N(pi)-phospho-L-histidine (MNXM90093) = 2 H(+) (MNXM1) + arbutin 6-phosphate (MNXM2806) + Protein histidine (MNXM3704)
Mass and charge balanced.
Compounds:
- hydroquinone O-beta-D-glucopyranoside (MNXM1371473; chebi:18305), C12H16O7, charge 0, SMILES OC[C@H]1O[C@@H](OC2=CC=C(O)C=C2)[C@H](O)[C@@H](O)[C@@H]1O
- Protein N(pi)-phospho-L-histidine (MNXM90093; keggC:C04261), C7H9N4O5P*2, charge 0, SMILES [*]NC(=O)[C@H](CC1=CN=CN1P(=O)(O)O)NC([*])=O
- H(+) (MNXM1; mnx:PROTON), H, charge 1, SMILES [H+]
- arbutin 6-phosphate (MNXM2806; chebi:60929), C12H15O10P, charge -2, SMILES O=P([O-])([O-])OC[C@H]1O[C@@H](OC2=CC=C(O)C=C2)[C@H](O)[C@@H](O)[C@@H]1O
- Protein histidine (MNXM3704; keggC:C00615), C7H8N4O2*2, charge 0, SMILES [*]NC(=O)[C@H](CC1=CNC=N1)NC([*])=O

The same reaction in each source database:
- KEGG: Protein N(pi)-phospho-L-histidine + Arbutin <=> Protein histidine + Arbutin 6-phosphate
- ModelSEED: Ursin + Protein N-pros-phosphohistidine = Arbutin-6P + Protein histidine

Names: protein-N(pi)-phosphohistidine:arbutin 6-phosphotransferase; Protein-N(pai)-phosphohistidine:sugar N(pai)-phosphotransferase; R05132
EC numbers: 2.7.1.-; 2.7.1.69 (Transferred entry: 2.7.1.191, 2.7.1.192, 2.7.1.193, 2.7.1.194, 2.7.1.195, 2.7.1.196, 2.7.1.197, 2.7.1.198, 2.7.1.199, 2.7.1.200, 2.7.1.201, 2.7.1.202, 2.7.1.203, 2.7.1.204, 2.7.1.205, 2.7.1.206, 2.7.1.207 and 2.7.1.208)
Source identifiers: KEGG R05132, ModelSEED rxn06860
MetaNetX MNXR109343
